Cholesterol
Channa striata, Comparative Toxicogenomics Database, MeSH D002784

Effects on cell and tissue processes:
- [bisphenol S affects cholesterol metabolic process] which results in decreased abundance of Cholesterol, in Muscles (PMID 38348707)
- [bisphenol S affects cholesterol metabolic process] which results in decreased abundance of Cholesterol, in Liver (PMID 38348707)
- [bisphenol S affects cholesterol metabolic process] which results in decreased abundance of Cholesterol, in Ovary (PMID 38348707)
- [bisphenol S affects cholesterol metabolic process] which results in decreased abundance of Cholesterol, in Testis (PMID 38348707)
